GRWD1 promotes the ability of proliferation, survival and invasion in melanoma cells through the activation of NFKB pathway
GRWD1 Drives Melanoma Growth Through NF-κB Signaling Pathway. Dursun Turkmen, et al. Dermatol Pract Concept. 2025 Oct;15(4). PMC12615077, F5

GRWD1 promotes the ability of proliferation, survival and invasion in melanoma cells through the activation of NF-κB pathway. Proposed mechanism underlying GRWD1-mediated melanoma progression. GRWD1 enhances NF-κB signaling, which transcriptionally upregulates Bcl-2 and activates Src. NF-κB also induces MDM2 expression, promoting p53 degradation. The downregulation of p53 relieves transcriptional repression of Bcl-2, further supporting cell survival and proliferation. This GRWD1–NF-κB–MDM2/p53–Bcl-2 axis contributes to melanoma pathogenesis. Arrows represent activation (solid) and inhibition (dashed)

Automatic matches of the figure's words to Homo sapiens gene names (unchecked): GRWD1, SRC, MDM2
